Ovalbumin (part 3 of 10)
Mus musculus, Comparative Toxicogenomics Database, MeSH D010047

- [Antigens, Bacterial co-treated with Ovalbumin] results in increased expression of FCGR4 mRNA (PMID 29067999)
- MYD88 gene mutant form affects the reaction [[Antigens, Bacterial co-treated with Ovalbumin] results in increased expression of FCGR4 mRNA] (PMID 29067999)
- [Antigens, Bacterial co-treated with Ovalbumin] results in decreased expression of FCGRT mRNA (PMID 29067999)
- MYD88 gene mutant form affects the reaction [[Antigens, Bacterial co-treated with Ovalbumin] results in decreased expression of FCGRT mRNA] (PMID 29067999)
- [Antigens, Bacterial co-treated with Ovalbumin] results in increased expression of FKBP5 mRNA (PMID 29067999)
- MYD88 gene mutant form affects the reaction [[Antigens, Bacterial co-treated with Ovalbumin] results in increased expression of FKBP5 mRNA] (PMID 29067999)
- [MYD88 gene mutant form affects the susceptibility to [Antigens, Bacterial co-treated with Ovalbumin]] which results in decreased expression of FKBP5 mRNA (PMID 29067999)
- [asarum oil results in increased abundance of Oils, Volatile] inhibits the reaction [[Ovalbumin co-treated with Particulate Matter] results in increased expression of FN1 protein] (PMID 35335934)
- atractylodin inhibits the reaction [Ovalbumin results in increased expression of FN1 protein] (PMID 34152691)
- Dexamethasone inhibits the reaction [[Ovalbumin co-treated with Particulate Matter] results in increased expression of FN1 protein] (PMID 35335934)
- [Ovalbumin co-treated with Particulate Matter] results in increased expression of FN1 protein (PMID 35335934)
- 1-(4-(6-bromobenzo(1,3)dioxol-5-yl)-3a,4,5,9b-tetrahydro-3H-cyclopenta(c)quinolin-8-yl)ethanone inhibits the reaction [Ovalbumin results in decreased expression of FOXP3 mRNA] (PMID 35533451)
- 3'-O-(4-benzoyl)benzoyladenosine 5'-triphosphate promotes the reaction [Ovalbumin results in decreased expression of FOXP3 mRNA] (PMID 29545090)
- Adenosine Triphosphate promotes the reaction [Ovalbumin results in decreased expression of FOXP3 mRNA] (PMID 29545090)
- bisphenol A inhibits the reaction [1-(4-(6-bromobenzo(1,3)dioxol-5-yl)-3a,4,5,9b-tetrahydro-3H-cyclopenta(c)quinolin-8-yl)ethanone inhibits the reaction [Ovalbumin results in decreased expression of FOXP3 mRNA]] (PMID 35533451)
- bisphenol A promotes the reaction [Ovalbumin results in decreased expression of FOXP3 mRNA] (PMID 32964057, 35533451)
- coomassie Brilliant Blue inhibits the reaction [Ovalbumin results in decreased expression of FOXP3 mRNA] (PMID 29545090)
- hydroxysafflor yellow A inhibits the reaction [Ovalbumin results in decreased expression of FOXP3 protein] (PMID 37195255)
- Ovalbumin promotes the reaction [Particulate Matter results in decreased expression of FOXP3 mRNA] (PMID 30969813)
- [Particulate Matter co-treated with Ovalbumin] results in decreased expression of FOXP3 mRNA (PMID 30969813)
- Silicon Dioxide inhibits the reaction [Ovalbumin results in increased expression of FOXP3 mRNA] (PMID 38380914)
- [STAT1 protein affects the susceptibility to [Ovalbumin co-treated with Nanotubes, Carbon]] which affects the expression of FOXP3 mRNA (PMID 25807359)
- [STAT1 protein affects the susceptibility to Ovalbumin] which affects the expression of FOXP3 mRNA (PMID 25807359)
- Dexamethasone inhibits the reaction [Ovalbumin results in increased expression of GABRA1 mRNA] (PMID 37004399)
- wogonin inhibits the reaction [Ovalbumin results in increased expression of GABRA1 mRNA] (PMID 37004399)
- [Antigens, Bacterial co-treated with Ovalbumin] results in increased expression of GAPDH mRNA (PMID 29067999)
- 1-(4-(6-bromobenzo(1,3)dioxol-5-yl)-3a,4,5,9b-tetrahydro-3H-cyclopenta(c)quinolin-8-yl)ethanone inhibits the reaction [Ovalbumin results in increased expression of GATA3 mRNA] (PMID 35533451)
- 3'-O-(4-benzoyl)benzoyladenosine 5'-triphosphate promotes the reaction [Ovalbumin results in increased expression of GATA3 mRNA] (PMID 29545090)
- Adenosine Triphosphate promotes the reaction [Ovalbumin results in increased expression of GATA3 mRNA] (PMID 29545090)
- Apigenin inhibits the reaction [Ovalbumin results in increased expression of GATA3 mRNA] (PMID 36350155)
- Apigenin inhibits the reaction [Ovalbumin results in increased expression of GATA3 protein] (PMID 36350155)
- bisphenol A inhibits the reaction [1-(4-(6-bromobenzo(1,3)dioxol-5-yl)-3a,4,5,9b-tetrahydro-3H-cyclopenta(c)quinolin-8-yl)ethanone inhibits the reaction [Ovalbumin results in increased expression of GATA3 mRNA]] (PMID 35533451)
- bisphenol A promotes the reaction [Ovalbumin results in increased expression of GATA3 mRNA] (PMID 32964057, 35533451)
- coomassie Brilliant Blue inhibits the reaction [Ovalbumin results in increased expression of GATA3 mRNA] (PMID 29545090)
- Dexamethasone inhibits the reaction [Ovalbumin results in increased expression of GATA3 mRNA] (PMID 36350155)
- Dexamethasone inhibits the reaction [Ovalbumin results in increased expression of GATA3 protein] (PMID 36350155)
- [Dibutyl Phthalate co-treated with Ovalbumin] results in increased phosphorylation of GATA3 protein (PMID 38157815)
- nonylphenol promotes the reaction [[Ovalbumin co-treated with Aluminum Hydroxide] results in increased expression of GATA3 mRNA] (PMID 36029577)
- olcegepant inhibits the reaction [[Dibutyl Phthalate co-treated with Ovalbumin] results in increased phosphorylation of GATA3 protein] (PMID 38157815)
- [Ovalbumin co-treated with alpha-galactosylceramide] results in decreased expression of GATA3 mRNA (PMID 30803854)
- [Ovalbumin co-treated with Aluminum Hydroxide] results in increased expression of GATA3 mRNA (PMID 36029577)
- [MYD88 gene mutant form affects the susceptibility to [Antigens, Bacterial co-treated with Ovalbumin]] which affects the expression of GP1BB mRNA (PMID 29067999)
- [MYD88 gene mutant form affects the susceptibility to [Antigens, Bacterial co-treated with Ovalbumin]] which affects the expression of GPI1 mRNA (PMID 29067999)
- [MYD88 gene mutant form affects the susceptibility to [Antigens, Bacterial co-treated with Ovalbumin]] which affects the expression of GPR183 mRNA (PMID 29067999)
- [Ovalbumin co-treated with lipopolysaccharide, Escherichia coli O111 B4] results in increased activity of GPT protein (PMID 34998855)
- [alpha-Tocopherol co-treated with SB 239063] inhibits the reaction [Ovalbumin promotes the reaction [Ozone results in increased activity of GPX1 protein]] (PMID 29284473)
- Ovalbumin promotes the reaction [Ozone results in increased activity of GPX1 protein] (PMID 29284473)
- Ozone promotes the reaction [Ovalbumin results in increased activity of GPX1 protein] (PMID 25287866)
- Quinpirole inhibits the reaction [Ovalbumin results in increased expression of GRIA1 protein modified form] (PMID 34624383)
- Quinpirole inhibits the reaction [Ovalbumin results in increased expression of GRIA2 protein modified form] (PMID 34624383)
- [Ovalbumin co-treated with bisphenol A] results in decreased expression of GRIN2B mRNA (PMID 31597243)
- [[Air Pollutants results in increased abundance of Particulate Matter] which co-treated with Ovalbumin] results in increased expression of GSDMC mRNA (PMID 32846909)
- [[Air Pollutants results in increased abundance of Particulate Matter] which co-treated with Ovalbumin] results in increased expression of GSDMC2 mRNA (PMID 32846909)
- [Dexamethasone co-treated with Curcumin] inhibits the reaction [[Ovalbumin co-treated with lipopolysaccharide, Escherichia coli O111 B4] results in increased expression of GSDMD protein] (PMID 34998855)
- [Ovalbumin co-treated with lipopolysaccharide, Escherichia coli O111 B4] results in increased expression of GSDMD protein (PMID 34998855)
- [Antigens, Bacterial co-treated with Ovalbumin] results in decreased expression of GUSB mRNA (PMID 29067999)
- [MYD88 gene mutant form affects the susceptibility to [Antigens, Bacterial co-treated with Ovalbumin]] which affects the expression of GZMA mRNA (PMID 29067999)
- [Antigens, Bacterial co-treated with Ovalbumin] results in increased expression of GZMB mRNA (PMID 29067999)
- [MYD88 gene mutant form affects the susceptibility to [Antigens, Bacterial co-treated with Ovalbumin]] which affects the expression of H2-DMA mRNA (PMID 29067999)
- [MYD88 gene mutant form affects the susceptibility to [Antigens, Bacterial co-treated with Ovalbumin]] which affects the expression of H2-DMB2 mRNA (PMID 29067999)
- [Antigens, Bacterial co-treated with Ovalbumin] results in decreased expression of H2-OB mRNA (PMID 29067999)
- MYD88 gene mutant form affects the reaction [[Antigens, Bacterial co-treated with Ovalbumin] results in decreased expression of H2-OB mRNA] (PMID 29067999)
- [Antigens, Bacterial co-treated with Ovalbumin] results in increased expression of H2-Q10 mRNA (PMID 29067999)
- MYD88 gene mutant form affects the reaction [[Antigens, Bacterial co-treated with Ovalbumin] results in increased expression of H2-Q10 mRNA] (PMID 29067999)
- [Antigens, Bacterial co-treated with Ovalbumin] results in increased expression of HAMP mRNA (PMID 29067999)
- MYD88 gene mutant form affects the reaction [[Antigens, Bacterial co-treated with Ovalbumin] results in increased expression of HAMP mRNA] (PMID 29067999)
- [Antigens, Bacterial co-treated with Ovalbumin] results in decreased expression of HC mRNA (PMID 29067999)
- [Antigens, Bacterial co-treated with Ovalbumin] results in increased expression of HCST mRNA (PMID 29067999)
- MYD88 gene mutant form affects the reaction [[Antigens, Bacterial co-treated with Ovalbumin] results in increased expression of HCST mRNA] (PMID 29067999)
- [Ovalbumin co-treated with Ozone] results in decreased expression of HDAC2 protein (PMID 34760922)
- Apigenin inhibits the reaction [Ovalbumin results in increased secretion of HEXA protein] (PMID 36350155)
- Dexamethasone inhibits the reaction [Ovalbumin results in increased secretion of HEXA protein] (PMID 36350155)
- [Antigens, Bacterial co-treated with Ovalbumin] results in decreased expression of HFE mRNA (PMID 29067999)
- [MYD88 gene mutant form affects the susceptibility to [Antigens, Bacterial co-treated with Ovalbumin]] which affects the expression of HFE mRNA (PMID 29067999)
- [Antigens, Bacterial co-treated with Ovalbumin] results in increased expression of HIF1A mRNA (PMID 29067999)
- MYD88 gene mutant form affects the reaction [[Antigens, Bacterial co-treated with Ovalbumin] results in increased expression of HIF1A mRNA] (PMID 29067999)
- N-Acetylcysteinamide inhibits the reaction [Ovalbumin results in increased expression of HIF1A protein] (PMID 18160846)
- [MYD88 gene mutant form affects the susceptibility to [Antigens, Bacterial co-treated with Ovalbumin]] which affects the expression of HLX mRNA (PMID 29067999)
- 3'-O-(4-benzoyl)benzoyladenosine 5'-triphosphate promotes the reaction [Ovalbumin results in increased expression of and results in increased secretion of HMGB1 protein] (PMID 29545090)
- Adenosine Triphosphate promotes the reaction [Ovalbumin results in increased expression of and results in increased secretion of HMGB1 protein] (PMID 29545090)
- benzyloxycarbonyltyrosyl-valyl-alanyl-aspartic acid fluoromethyl ketone inhibits the reaction [Ovalbumin results in increased expression of and results in increased secretion of HMGB1 protein] (PMID 29545090)
- benzyloxycarbonyltyrosyl-valyl-alanyl-aspartic acid fluoromethyl ketone inhibits the reaction [Ovalbumin results in increased expression of HMGB1 mRNA] (PMID 29545090)
- coomassie Brilliant Blue inhibits the reaction [Ovalbumin results in increased expression of and results in increased secretion of HMGB1 protein] (PMID 29545090)
- Glyburide inhibits the reaction [Ovalbumin results in increased expression of and results in increased secretion of HMGB1 protein] (PMID 29545090)
- Glyburide inhibits the reaction [Ovalbumin results in increased expression of HMGB1 mRNA] (PMID 29545090)
- Ovalbumin results in increased expression of and results in increased secretion of HMGB1 protein (PMID 29545090)
- hydroxysafflor yellow A inhibits the reaction [Ovalbumin results in decreased expression of HMOX1 protein] (PMID 37195255)
- Melatonin inhibits the reaction [Ozone promotes the reaction [Ovalbumin results in decreased expression of HMOX1 mRNA]] (PMID 34146326)
- Ozone promotes the reaction [Ovalbumin results in decreased expression of HMOX1 mRNA] (PMID 34146326)
- [Antigens, Bacterial co-treated with Ovalbumin] results in increased expression of HPRT1 mRNA (PMID 29067999)
- Amygdalin inhibits the reaction [Ovalbumin results in increased expression of HPSE protein] (PMID 36457260)
- [[Air Pollutants results in increased abundance of Ozone] which co-treated with Ovalbumin] results in increased phosphorylation of HSPB1 protein (PMID 24188200)
- SB 239063 inhibits the reaction [[[Air Pollutants results in increased abundance of Ozone] which co-treated with Ovalbumin] results in increased phosphorylation of HSPB1 protein] (PMID 24188200)
- Dexamethasone inhibits the reaction [Ovalbumin results in increased expression of HTR3A mRNA] (PMID 37004399)
- wogonin inhibits the reaction [Ovalbumin results in increased expression of HTR3A mRNA] (PMID 37004399)
- [Antigens, Bacterial co-treated with Ovalbumin] results in increased expression of ICAM1 mRNA (PMID 29067999)
- MYD88 gene mutant form inhibits the reaction [[Antigens, Bacterial co-treated with Ovalbumin] results in increased expression of ICAM1 mRNA] (PMID 29067999)
- [Antigens, Bacterial co-treated with Ovalbumin] results in decreased expression of ICAM2 mRNA (PMID 29067999)
- [Antigens, Bacterial co-treated with Ovalbumin] results in increased expression of ICAM4 mRNA (PMID 29067999)
- MYD88 gene mutant form affects the reaction [[Antigens, Bacterial co-treated with Ovalbumin] results in increased expression of ICAM4 mRNA] (PMID 29067999)
- [MYD88 gene mutant form affects the susceptibility to [Antigens, Bacterial co-treated with Ovalbumin]] which affects the expression of ICOS mRNA (PMID 29067999)
- [Antigens, Bacterial co-treated with Ovalbumin] results in increased expression of ICOSL mRNA (PMID 29067999)
- MYD88 gene mutant form affects the reaction [[Antigens, Bacterial co-treated with Ovalbumin] results in increased expression of ICOSL mRNA] (PMID 29067999)
- [Antigens, Bacterial co-treated with Ovalbumin] results in increased expression of IFI204 mRNA (PMID 29067999)
- [MYD88 gene mutant form affects the susceptibility to [Antigens, Bacterial co-treated with Ovalbumin]] which affects the expression of IFI35 mRNA (PMID 29067999)
- [MYD88 gene mutant form affects the susceptibility to [Antigens, Bacterial co-treated with Ovalbumin]] which affects the expression of IFIH1 mRNA (PMID 29067999)
- [Antigens, Bacterial co-treated with Ovalbumin] results in increased expression of IFIT2 mRNA (PMID 29067999)
- MYD88 gene mutant form affects the reaction [[Antigens, Bacterial co-treated with Ovalbumin] results in increased expression of IFIT2 mRNA] (PMID 29067999)
- [Antigens, Bacterial co-treated with Ovalbumin] results in increased expression of IFITM1 mRNA (PMID 29067999)
- MYD88 gene mutant form affects the reaction [[Antigens, Bacterial co-treated with Ovalbumin] results in increased expression of IFITM1 mRNA] (PMID 29067999)
- alpha-Tocopherol inhibits the reaction [Ozone promotes the reaction [Ovalbumin results in increased expression of IFNG protein]] (PMID 29284473)
- Apigenin inhibits the reaction [Ovalbumin results in decreased secretion of IFNG protein] (PMID 36350155)
- benzyloxycarbonyltyrosyl-valyl-alanyl-aspartic acid fluoromethyl ketone inhibits the reaction [Ovalbumin results in decreased expression of IFNG protein] (PMID 29545090)
- [bisphenol A affects the susceptibility to Ovalbumin] which affects the expression of IFNG protein (PMID 29737898)
- bisphenol A promotes the reaction [Ovalbumin results in increased expression of and results in increased secretion of IFNG protein] (PMID 29737898)
- caryophyllene oxide inhibits the reaction [Ovalbumin results in increased expression of IFNG mRNA] (PMID 28344896)
- caryophyllene oxide inhibits the reaction [Ovalbumin results in increased expression of IFNG protein] (PMID 28344896)
- Dexamethasone inhibits the reaction [Ovalbumin results in decreased secretion of IFNG protein] (PMID 36350155)
- Glyburide inhibits the reaction [Ovalbumin results in decreased expression of IFNG protein] (PMID 29545090)
- Gu-Ben-Fang-Xiao decoction promotes the reaction [[Ovalbumin co-treated with aluminum sulfate] results in increased expression of IFNG protein] (PMID 27660012)
- hiiranlactone D inhibits the reaction [Ovalbumin results in increased expression of IFNG protein] (PMID 28344896)
- montelukast promotes the reaction [[Ovalbumin co-treated with aluminum sulfate] results in increased expression of IFNG protein] (PMID 27660012)
- [ovalbumin-alum co-treated with Ovalbumin] results in increased methylation of IFNG promoter (PMID 30481581)
- [Ovalbumin co-treated with alpha-galactosylceramide] results in increased secretion of IFNG protein (PMID 30803854)
- [Ovalbumin co-treated with aluminum sulfate] results in increased expression of IFNG protein (PMID 27660012)
- Ovalbumin results in increased expression of and results in increased secretion of IFNG protein (PMID 29737898)
- Ozone promotes the reaction [Ovalbumin results in increased expression of IFNG protein] (PMID 29284473)
- [Particulate Matter co-treated with Ovalbumin] results in decreased expression of IFNG mRNA (PMID 30969813)
- [Particulate Matter co-treated with Ovalbumin] results in decreased expression of IFNG protein (PMID 30969813)
- Particulate Matter promotes the reaction [[ovalbumin-alum co-treated with Ovalbumin] results in increased methylation of IFNG promoter] (PMID 30481581)
- Plant Extracts inhibits the reaction [Ovalbumin results in increased expression of IFNG protein] (PMID 28344896)
- pseurotin d inhibits the reaction [Ovalbumin results in increased expression of IFNG protein] (PMID 36349590)
- SB 239063 inhibits the reaction [Ozone promotes the reaction [Ovalbumin results in increased expression of IFNG protein]] (PMID 29284473)
- [Silicon Dioxide co-treated with Ovalbumin] results in increased expression of IFNG protein (PMID 38380914)
- syringin inhibits the reaction [Ovalbumin results in increased expression of IFNG protein] (PMID 33146439)
- trans-phytol inhibits the reaction [Ovalbumin results in increased expression of IFNG protein] (PMID 28344896)
- MYD88 gene mutant form affects the reaction [[Antigens, Bacterial co-treated with Ovalbumin] results in increased expression of IFNGR1 mRNA] (PMID 29067999)
- [Antigens, Bacterial co-treated with Ovalbumin] results in increased expression of IFNGR2 mRNA (PMID 29067999)
- MYD88 gene mutant form affects the reaction [[Antigens, Bacterial co-treated with Ovalbumin] results in increased expression of IFNGR2 mRNA] (PMID 29067999)
- Apigenin inhibits the reaction [Ovalbumin results in increased phosphorylation of IKBKB protein] (PMID 36350155)
- atractylodin inhibits the reaction [Ovalbumin results in increased phosphorylation of IKBKB protein] (PMID 34152691)
- Dexamethasone inhibits the reaction [Ovalbumin results in increased expression of and results in increased phosphorylation of IKBKB protein] (PMID 37004399)
- Dexamethasone inhibits the reaction [Ovalbumin results in increased phosphorylation of IKBKB protein] (PMID 36350155)
- Ovalbumin results in increased expression of and results in increased phosphorylation of IKBKB protein (PMID 37004399)
- wogonin inhibits the reaction [Ovalbumin results in increased expression of and results in increased phosphorylation of IKBKB protein] (PMID 37004399)
- yupingfeng inhibits the reaction [Ovalbumin results in increased expression of IKBKB protein] (PMID 37004399)
- [Antigens, Bacterial co-treated with Ovalbumin] results in increased expression of IKBKE mRNA (PMID 29067999)
- MYD88 gene mutant form affects the reaction [[Antigens, Bacterial co-treated with Ovalbumin] results in increased expression of IKBKE mRNA] (PMID 29067999)
- [Antigens, Bacterial co-treated with Ovalbumin] results in decreased expression of IKZF2 mRNA (PMID 29067999)
- bisphenol A promotes the reaction [Ovalbumin results in decreased expression of IKZF2 mRNA] (PMID 32964057)
- MYD88 gene mutant form affects the reaction [[Antigens, Bacterial co-treated with Ovalbumin] results in decreased expression of IKZF2 mRNA] (PMID 29067999)
- [MYD88 gene mutant form affects the susceptibility to [Antigens, Bacterial co-treated with Ovalbumin]] which affects the expression of IKZF3 mRNA (PMID 29067999)
- [Antigens, Bacterial co-treated with Ovalbumin] results in increased expression of IKZF4 mRNA (PMID 29067999)
- MYD88 gene mutant form affects the reaction [[Antigens, Bacterial co-treated with Ovalbumin] results in increased expression of IKZF4 mRNA] (PMID 29067999)
- 1-(4-(6-bromobenzo(1,3)dioxol-5-yl)-3a,4,5,9b-tetrahydro-3H-cyclopenta(c)quinolin-8-yl)ethanone inhibits the reaction [Ovalbumin results in decreased expression of IL10 protein] (PMID 35533451)
- benzyloxycarbonyltyrosyl-valyl-alanyl-aspartic acid fluoromethyl ketone inhibits the reaction [Ovalbumin results in decreased expression of IL10 protein] (PMID 29545090)
- bisphenol A inhibits the reaction [1-(4-(6-bromobenzo(1,3)dioxol-5-yl)-3a,4,5,9b-tetrahydro-3H-cyclopenta(c)quinolin-8-yl)ethanone inhibits the reaction [Ovalbumin results in decreased expression of IL10 protein]] (PMID 35533451)
- bisphenol A promotes the reaction [Ovalbumin results in decreased expression of IL10 protein] (PMID 32964057, 35533451)
- bufotalin inhibits the reaction [Ovalbumin results in increased secretion of IL10 protein] (PMID 36455750)
- Glyburide inhibits the reaction [Ovalbumin results in decreased expression of IL10 protein] (PMID 29545090)
- hydroxysafflor yellow A inhibits the reaction [Ovalbumin results in decreased expression of IL10 protein] (PMID 37195255)
- [Nanotubes, Carbon co-treated with Ovalbumin] results in increased expression of IL10 mRNA (PMID 25807359)
- [Ovalbumin co-treated with alpha-galactosylceramide] results in decreased secretion of IL10 protein (PMID 30803854)
- [Ovalbumin co-treated with bisphenol A] results in increased expression of and results in increased secretion of IL10 protein (PMID 29737898)
- pseurotin d inhibits the reaction [Ovalbumin results in increased expression of IL10 protein] (PMID 36349590)
- [Silicon Dioxide co-treated with Ovalbumin] results in decreased expression of IL10 mRNA (PMID 38380914)
- [Silicon Dioxide co-treated with Ovalbumin] results in decreased expression of IL10 protein (PMID 38380914)
- STAT1 protein affects the reaction [[Nanotubes, Carbon co-treated with Ovalbumin] results in increased expression of IL10 mRNA] (PMID 25807359)
- [Antigens, Bacterial co-treated with Ovalbumin] results in increased expression of IL10RA mRNA (PMID 29067999)
- MYD88 gene mutant form affects the reaction [[Antigens, Bacterial co-treated with Ovalbumin] results in increased expression of IL10RA mRNA] (PMID 29067999)
- [Antigens, Bacterial co-treated with Ovalbumin] results in increased expression of IL10RB mRNA (PMID 29067999)
- [Antigens, Bacterial co-treated with Ovalbumin] results in decreased expression of IL12A mRNA (PMID 29067999)
- [bisphenol A affects the susceptibility to Ovalbumin] results in decreased expression of and results in decreased secretion of [IL12A protein binds to IL12B protein] (PMID 29737898)
- MYD88 gene mutant form inhibits the reaction [[Ovalbumin co-treated with Dust] results in increased expression of [IL12A protein binds to IL12B protein]] (PMID 26882889)
- [Ovalbumin co-treated with Dust] results in increased expression of [IL12A protein binds to IL12B protein] (PMID 26882889)
- Polymyxin B inhibits the reaction [[Ovalbumin co-treated with Dust] results in increased expression of [IL12A protein binds to IL12B protein]] (PMID 26882889)
- [Antigens, Bacterial co-treated with Ovalbumin] results in increased expression of IL12B mRNA (PMID 29067999)
- MYD88 gene mutant form affects the reaction [[Antigens, Bacterial co-treated with Ovalbumin] results in increased expression of IL12B mRNA] (PMID 29067999)
- [Antigens, Bacterial co-treated with Ovalbumin] results in increased expression of IL12RB2 mRNA (PMID 29067999)
- caryophyllene oxide inhibits the reaction [Ovalbumin results in increased expression of IL12RB2 mRNA] (PMID 28344896)
- 1-(4-(6-bromobenzo(1,3)dioxol-5-yl)-3a,4,5,9b-tetrahydro-3H-cyclopenta(c)quinolin-8-yl)ethanone inhibits the reaction [Ovalbumin results in increased expression of IL13 protein] (PMID 35533451)
- Adenosine Triphosphate promotes the reaction [Ovalbumin results in increased expression of IL13 protein] (PMID 29545090)
- [Air Pollutants results in increased abundance of Ozone] promotes the reaction [Ovalbumin results in increased expression of IL13 mRNA] (PMID 24188200)
- [Air Pollutants results in increased abundance of Ozone] promotes the reaction [Ovalbumin results in increased expression of IL13 protein] (PMID 23747851)
- [alpha-Tocopherol co-treated with SB 239063] inhibits the reaction [Ozone promotes the reaction [Ovalbumin results in increased expression of IL13 protein]] (PMID 29284473)
- [Aluminum Hydroxide co-treated with Ovalbumin] affects the expression of IL13 protein (PMID 36855022)
- Apigenin inhibits the reaction [Ovalbumin results in increased secretion of IL13 protein] (PMID 36350155)
- [asarum oil results in increased abundance of Oils, Volatile] inhibits the reaction [[Ovalbumin co-treated with Particulate Matter] results in increased expression of IL13 mRNA] (PMID 35335934)
- Azacitidine inhibits the reaction [[Ovalbumin co-treated with butylbenzyl phthalate] results in increased expression of IL13 protein] (PMID 28392331)
- Benzofurans analog inhibits the reaction [Ovalbumin results in increased secretion of IL13 protein] (PMID 30696844)
- benzyloxycarbonyltyrosyl-valyl-alanyl-aspartic acid fluoromethyl ketone inhibits the reaction [Ovalbumin results in increased expression of IL13 protein] (PMID 29545090)
- bisphenol A inhibits the reaction [1-(4-(6-bromobenzo(1,3)dioxol-5-yl)-3a,4,5,9b-tetrahydro-3H-cyclopenta(c)quinolin-8-yl)ethanone inhibits the reaction [Ovalbumin results in increased expression of IL13 protein]] (PMID 35533451)
- bisphenol A promotes the reaction [Ovalbumin results in increased expression of IL13 mRNA] (PMID 31788436)
- bisphenol A promotes the reaction [Ovalbumin results in increased expression of IL13 protein] (PMID 32964057, 35533451)
- [bisphenol A results in increased susceptibility to Ovalbumin] which results in increased expression of IL13 mRNA (PMID 32012983)
- cang er zi wan affects the reaction [[Aluminum Hydroxide co-treated with Ovalbumin] affects the expression of IL13 protein] (PMID 36855022)
- Dexamethasone inhibits the reaction [[Ovalbumin co-treated with Aluminum Hydroxide] results in increased expression of IL13 protein] (PMID 35481609)
- [Dexamethasone inhibits the reaction [Ovalbumin co-treated with Ozone]] which results in increased expression of IL13 protein (PMID 34760922)
- Dexamethasone inhibits the reaction [[Ovalbumin co-treated with Particulate Matter] results in increased expression of IL13 mRNA] (PMID 35335934)
- Dexamethasone inhibits the reaction [Ovalbumin results in increased expression of IL13 mRNA] (PMID 37004399)
- Dexamethasone inhibits the reaction [Ovalbumin results in increased expression of IL13 protein] (PMID 31669322, 37004399)
- Dexamethasone inhibits the reaction [Ovalbumin results in increased secretion of IL13 protein] (PMID 36350155)
- dioscin inhibits the reaction [[Ovalbumin co-treated with Aluminum Hydroxide] results in increased expression of IL13 protein] (PMID 35481609)
- Dust inhibits the reaction [Ovalbumin results in decreased expression of IL13 mRNA] (PMID 17578863)
- Dust inhibits the reaction [Ovalbumin results in decreased expression of IL13 protein] (PMID 17578863)
- Emodin inhibits the reaction [Ovalbumin results in increased secretion of IL13 protein] (PMID 22484343)
- Glyburide inhibits the reaction [Ovalbumin results in increased expression of IL13 protein] (PMID 29545090)
- hydroxysafflor yellow A inhibits the reaction [Ovalbumin results in increased expression of IL13 protein] (PMID 37195255)
- lipoxin A4 inhibits the reaction [Ovalbumin results in increased expression of IL13 protein] (PMID 34537180)
- LTC4S promotes the reaction [Ovalbumin results in increased expression of IL13 protein] (PMID 21429049)
- Melatonin inhibits the reaction [Ozone promotes the reaction [Ovalbumin results in increased expression of IL13 protein]] (PMID 34146326)
- montelukast inhibits the reaction [Ovalbumin results in increased secretion of IL13 protein] (PMID 30696844)
- MYD88 gene mutant form inhibits the reaction [[Ovalbumin co-treated with Dust] results in increased expression of IL13 protein] (PMID 26882889)
- N-Acetylcysteinamide inhibits the reaction [Ovalbumin results in increased expression of IL13 protein] (PMID 18160846)
- [Nanotubes, Carbon co-treated with Ovalbumin] results in increased expression of IL13 protein (PMID 25807359)
